Pathway figure: Inhibition of Na+-K+-2Cl− cotransporter isoform 1 accelerates temozolomide-mediated apoptosis in glioblastoma cancer cells
Paper: Inhibition of Na+-K+-2Cl− cotransporter isoform 1 accelerates temozolomide-mediated apoptosis in glioblastoma cancer cells. Jehad Algharabli, et al. Cell Physiol Biochem. ;30(1):33-48. PMC3603147, F7
Automatic matches of the figure's words to Homo sapiens gene names (unchecked): CIT, PASK, OSR1

Caption: TMZ triggers loss of K+i, Cl−i and apoptotic volume decrease (AVD), and leads to apoptotic cell death in glioblastoma cancer cells. NKCC1 activity may be stimulated via the novel Cl−/volume-sensitive regulatory kinases WNK-mediated signaling transduction pathway in response to TMZ. Activation of NKCC1 in TMZ-treated cells accumulate Na+i, K+i, and Cl−i and obligated water molecules (regulatory volume increase, RVI) to counteract ionic dysregulation and AVD and promote cell survival. Inhibition of NKCC1 activity with BMT would facilitate loss of K+i, Cl−i and AVD, thus augments glioma cells to TMZ-mediated apoptosis.
